Automatic matches of the figure's words to Homo sapiens gene names (unchecked): HBEGF, INS, AR, EGFR, MTOR

Caption: A model is presented whereby serine phosphorylation of IRS-1 serves as a mediator of Ang II to inhibit insulin-induced Akt Thr308 phosphorylation. When C9 cells are stimulated with Ang II, the endogenous AT1R is activated leading to PKC/MMP-dependent release of the HB-EGF ligand, which in turn activates the EGFR. Such EGFR transactivation leads to activation of the PI3K/ERK1/2/mTOR/S6K-1 pathway, where S6K-1 has an important role in the phosphorylation and degradation of IRS-1, which impairs insulin-induced PI3K and Akt activation.
Paper: Angiotensin-induced EGF receptor transactivation inhibits insulin signaling in C9 hepatic cells. Araceli Arellano-Plancarte, et al. Biochem Pharmacol. ;79(5):733-745. PMC4163915, F11
Pathway figure: Model is presented whereby serine phosphorylation of IRS-1 serves as a mediator of Ang II to inhibit insulin-induced Akt Thr308 phosphorylation
